Relations of Homo sapiens LINGO3 in Comparative Toxicogenomics Database, through Pathway Commons

LINGO3 is affected by Arsenic [PMID 25304211, 32603190]; Resveratrol [PMID 23557933]; S-(1,2-dichlorovinyl)-L-cysteine [PMID 35811015]; benzene-1,2,4-triol [PMID 24530881]; benzo[a]pyrene [PMID 27901495]; cadmium atom [PMID 35301059]; ethylparaben [PMID 37690743]; lipopolysaccharide [PMID 35811015]; metformin [PMID 29309887]; paclitaxel [PMID 29309887]; rotenone [PMID 29955902]; valproic acid [PMID 29154799].